4-amino-4-deoxy-alpha-L-arabinose undecaprenyl phosphate biosynthesis in Pseudomonas aeruginosa (strain UCBPP-PA14)

Class: Glycolipid biosynthesis

Sub-pathway: 4-amino-4-deoxy-alpha-L-arabinose undecaprenyl phosphate from UDP-4-deoxy-4-formamido-beta-L-arabinose and undecaprenyl phosphate
Step 1 of 2: Undecaprenyl-phosphate 4-deoxy-4-formamido-L-arabinose transferase, gene arnC (PA14_18360), UniProt Q02R24, EC 2.4.2.53
  UDP-4-deoxy-4-formamido-beta-L-arabinose + di-trans,octa-cis-undecaprenyl phosphate = 4-deoxy-4-formamido-alpha-L-arabinopyranosyl di-trans,octa-cis-undecaprenyl phosphate + UDP [RHEA:27722]
  Location: Cell inner membrane; Multi-pass membrane protein
  Function: Catalyzes the transfer of 4-deoxy-4-formamido-L-arabinose from UDP to undecaprenyl phosphate. The modified arabinose is attached to lipid A and is required for resistance to polymyxin and cationic antimicrobial peptides.
  Evidence for the pathway: by sequence model
Step 2 of 2: Probable 4-deoxy-4-formamido-L-arabinose-phosphoundecaprenol deformylase ArnD, gene arnD (PA14_18340), UniProt Q02R26, EC 3.5.1.n3
  4-deoxy-4-formamido-alpha-L-arabinopyranosyl di-trans,octa-cis-undecaprenyl phosphate + H2O = 4-amino-4-deoxy-alpha-L-arabinopyranosyl di-trans,octa-cis-undecaprenyl phosphate + formate [RHEA:27734]
  Function: Catalyzes the deformylation of 4-deoxy-4-formamido-L-arabinose-phosphoundecaprenol to 4-amino-4-deoxy-L-arabinose-phosphoundecaprenol. The modified arabinose is attached to lipid A and is required for resistance to polymyxin and cationic antimicrobial peptides.
  Evidence for the pathway: by sequence model
